AT3G28857, protein PACLOBUTRAZOL RESISTANCE 5 (Arabidopsis thaliana)

Lipid-related gene in the LIPID MAPS Proteome Database (LMP011392). Gene ID 2745895. UniProt Q9LJX1.

Alternate names: protein PACLOBUTRAZOL RESISTANCE 5
Function: Atypical and probable non DNA-binding bHLH transcription factor that integrates multiple signaling pathways to regulate cell elongation and plant development. May have a regulatory role in various aspects of gibberellin-dependent growth and development. {ECO:0000269 PubMed:16527868}.
Similarity: Contains 1 bHLH (basic helix-loop-helix) domain. {ECO:0000255 PROSITE-ProRule:PRU00981}.
Subunit: Interacts with IBH1. {ECO:0000269 PubMed:23161888}.
GO process: gibberellic acid mediated signaling pathway (IEA); regulation of growth (IEA); regulation of transcription, DNA-templated (IEA); transcription, DNA-templated (IEA)
Domains: Myc-type, basic helix-loop-helix (bHLH) domain